Automatic matches of the figure's words to Homo sapiens gene names (unchecked): IRS1, PDK1, MTOR

Caption: Insulin signaling pathway regulating glucose uptake and storage. Insulin binding to its receptor initiates a cascade of phosphorylation events, starting with the IRS-1 on Tyr residues, which activates PI3K through its regulatory (p85) and catalytic (p110) subunits. PI3K facilitates the conversion of PIP2 to PIP3, recruiting PDK1 and leading to the activation of Akt. Akt phosphorylates AS160, promoting the translocation of GLUT4 vesicles to the plasma membrane for glucose uptake. Simultaneously, Akt inhibits GSK3-β, enhancing glycogen synthase activity and glycogen storage. This process supports cellular energy homeostasis by regulating glucose entry and metabolism. Solid arrows: indicates activation or conversion step in the signaling pathway. Dotted lines: indicates inhibitory effect. IRS-1: insulin receptor substrate-1; Tyr: tyrosine residues; PI3K: phosphoinositide 3-kinase; PIP2: phosphatidylinositol 4,5-bisphosphate; PIP3: phosphatidylinositol 3,4,5-trisphosphate; PDK1: phosphoinositide-dependent kinase-1. GLUT4: glucose transporter 4; GSK3-β: glycogen synthase kinase-3 beta
Paper: Peripheral Inflammation and Insulin Resistance: Their Impact on Blood–Brain Barrier Integrity and Glia Activation in Alzheimer’s Disease. Teresa Ponce-Lopez, et al. Int J Mol Sci. 2025 May;26(9). PMC12072112, F1
Pathway figure: Insulin signaling pathway regulating glucose uptake and storage
